Category: Osteoclast
Organism: Homo sapiens
Source: UniProt tissue, tissue

Members (3):
- ATP6V0D2, LRP4, WDFY3